Organism: Homo sapiens

Receptors in cell-cell communication lists:
1. ROBO2 (Roundabout homolog 2): listed by Baccin 2019 (via LIANA), CellTalkDB, Cellinker (via LIANA), ConnectomeDB2025, EMBRACE (via LIANA), LIANA consensus, LRdb, NicheNet v2, OmniPath ligrecextra, Ramilowski 2015, connectomeDB2020, iTALK; secreted ligand; inferred from the human pair; literature supported; stimulation; PMID 11754167, 31180321, 29504949
2. ROBO1 (Roundabout homolog 1): listed by CellTalkDB, ConnectomeDB2025, LIANA consensus, NicheNet v2, connectomeDB2020; secreted ligand; PMID 30288875, 19741192, 29504949
3. ROBO4 (Roundabout homolog 4): listed by Cellinker (via LIANA), ConnectomeDB2025, LIANA consensus, NicheNet v2, connectomeDB2020; secreted ligand; PMID 19741192
4. PLXNA1 (Plexin-A1): listed by ConnectomeDB2025; inferred from the human pair; PMID 25485759, 39386533
5. ROBO3 (Roundabout homolog 3): listed by ConnectomeDB2025; inferred from the human pair; PMID 29504949

Ligand: SLIT3
Protein name: Slit homolog 3 protein